Arachidonic acid metabolism in Zea mays
Subsystem of Published model iRS1563, a genome-scale metabolic model of Zea mays. It holds 7 reactions and 10 genes.
The model file names no subsystems; reactions are grouped by the subsystem or pathway that their identifiers have in BiGG, VMH, KEGG or MetaCyc, so a group may be only a fragment of its pathway.

reaction | equation | compartment | EC | gene rule | PMID
Arachidonate:oxygen 15-oxidoreductase | Oxygen + (5Z,8Z,11Z,14Z)-Icosatetraenoic acid <=> 15(S)-HPETE | cytoplasm | - | - | -
Glutathione: 15-HPETE oxidoreductase | 2 Glutathione + 15(S)-HPETE => H2O + Glutathione disulfide + (15S)-15-Hydroxy-5,8,11-cis-13-trans-eicosatetraenoate | cytoplasm | - | GRMZM2G042269 | -
Arachidonate:oxygen 5-oxidoreductase | Oxygen + (5Z,8Z,11Z,14Z)-Icosatetraenoic acid <=> 5(S)-HPETE | cytoplasm | - | LOC541990 [GRMZM2G146246] or LOC541990 [GRMZM2G146246] or LOC100216831 [GRMZM2G042040] or LOC541990 [GRMZM2G146246] or LOC103650740 [GRMZM2G052625] or LOC542587 [GRMZM2G028556] or LOC103650740 [GRMZM2G052625] or LOC542587 [GRMZM2G028556] or LOC541990 [GRMZM2G146246] or LOC541990 [GRMZM2G146246] or LOC541828 [GRMZM2G096153] or LOC541991 [GRMZM2G129357] | -
arachidonate:oxygen 5-oxidoreductase | 5(S)-HPETE <=> H2O + Leukotriene A4 | cytoplasm | - | LOC541990 [GRMZM2G146246] or LOC541990 [GRMZM2G146246] or LOC100216831 [GRMZM2G042040] or LOC541990 [GRMZM2G146246] or LOC103650740 [GRMZM2G052625] or LOC542587 [GRMZM2G028556] or LOC103650740 [GRMZM2G052625] or LOC542587 [GRMZM2G028556] or LOC541990 [GRMZM2G146246] or LOC541990 [GRMZM2G146246] or LOC541828 [GRMZM2G096153] or LOC541991 [GRMZM2G129357] | -
(7E,9E,11Z,14Z)-(5S,6S)-5,6-Epoxyicosa-7,9,11,14-tetraenoate hydrolase | H2O + Leukotriene A4 => Leukotriene B4 | cytoplasm | - | LOC100282098 [GRMZM2G027886] | -
Glutathione: 5-HPETE oxidoreductase | 2 Glutathione + 5(S)-HPETE => H2O + Glutathione disulfide + 5(S)-HETE | cytoplasm | - | AC196475.3_FG [AC196475_DOT_3_FG] | -
(5-Glutamyl)-peptide:amino-acid 5-glutamyltransferase | Amino acid + Leukotriene C4 => 5-L-Glutamyl amino acid + Leukotriene D4 | cytoplasm | - | LOC100284739 [GRMZM2G322953] | -